Epithelial-Mesenchymal Transition-Inducing Factors Involved in the Progression of Lung Cancers
Epithelial-Mesenchymal Transition-Inducing Factors Involved in the Progression of Lung Cancers. Min-Woo Nam, et al. Biomol Ther (Seoul). 2022 May 1;30(3):213-220. PMC9047489, F1

Overview of the signaling pathways during EMT in lung cancer. Several signaling pathways which induce epithelial-mesenchymal transition (EMT) are selected. Transforming growth factor-β (TGF-β) plays a key role in lung cancer cells during EMT, activating mitogen activated protein kinase (MAPK), SMAD2, and SMAD3 to induce EMT. It also induces the phosphoinositide 3-kinase-protein kinase B (PI3K-Akt) pathway which subsequently suppresses the glycogen synthase kinase-3β (GSK-3β). GSK-3β then represses the expression of the snail family transcriptional repressor 1 (SNAI1). Conversely, the expression of SNAI1 and SNAI2 is activated by MAPK. This derives EMT by suppressing the expression of epithelial-cadherin (E-cadherin). E-cadherin is also downregulated by the twist family bHLH transcription factor (TWIST) and forkhead box protein C2 (FOXC2). Ras is activated by tyrosine kinase, which subsequently induces PI3K-AKT and MAPK, and eventually leading to EMT.

Possible Homo sapiens genes, matched automatically to the figure's text: SMAD3, SMAD2, GSK3B, FOXC2, CDH1
